# p-hydroxybenzoic acid efflux pump subunit AaeB (aaeB, b3240, UniProt P46481)

Organism: Escherichia coli K-12 MG1655
General function: transport
Specific function: Forms an efflux pump with AaeA. Could function as a metabolic relief valve, allowing to eliminate certain compounds when they accumulate to high levels in the cell. Substrates are p-hydroxybenzoic acid (pHBA), 6-hydroxy-2-naphthoic and 2-hydroxycinnamate.

## Gene Ontology
Function: carboxylic acid transport; integral component of membrane; plasma membrane; transport